A biochemical reaction

Equation:
S-Adenosyl-L-methionine + 4-Demethylwyosine in tRNA(Phe) <=> 5'-Methylthioadenosine + 7-[(3S)-3-Amino-3-carboxypropyl]-4-demethylwyosine in tRNA(Phe)

Compounds:
* S-Adenosyl-L-methionine (C00019, C15H22N6O5S)
* 5'-Methylthioadenosine (C00170, C11H15N5O3S)
* 7-[(3S)-3-Amino-3-carboxypropyl]-4-demethylwyosine in tRNA(Phe) (C20652, C17H23N6O10P(C5H8O6PR)n(C5H8O6PR)n)
* 4-Demethylwyosine in tRNA(Phe) (C20691, C13H16N5O8P(C5H8O6PR)n(C5H8O6PR)n)

Substrate-product pairs:
* S-Adenosyl-L-methionine / 5'-Methylthioadenosine (RC00021)
* 7-[(3S)-3-Amino-3-carboxypropyl]-4-demethylwyosine in tRNA(Phe) / 4-Demethylwyosine in tRNA(Phe) (RC03226)

The reaction described above: S-adenosyl-L-methionine:tRNA(Phe) (4-demethylwyosine37-C7)-[(3S)-3-amino-3-carboxypropyl]transferase
KEGG reaction R10611

Enzymes:
* tRNAPhe (4-demethylwyosine37-C7) aminocarboxypropyltransferase (EC 2.5.1.114)

Cross-references:
* RHEA: 36358
